MNXR94774: 2-acyl-glycerophospho-glycerol acyltransferase (n-C16:0)

Reaction: hexadecanoate (MNXM108) + H(+) (MNXM1) + 2-hexadecanoyl-sn-glycero-3-phospho-(1'-sn-glycerol) (MNXM34740) + ATP (MNXM3) = diphosphate (MNXM11) + AMP (MNXM728294) + dipalmitoyl phosphatidylglycerol (MNXM734041)
Mass and charge balanced.
Compounds:
- hexadecanoate (MNXM108; chebi:7896), C16H31O2, charge -1, SMILES CCCCCCCCCCCCCCCC(=O)[O-]
- H(+) (MNXM1; mnx:PROTON), H, charge 1, SMILES [H+]
- 2-hexadecanoyl-sn-glycero-3-phospho-(1'-sn-glycerol) (MNXM34740; slm:000046415), C22H44O9P, charge -1, SMILES CCCCCCCCCCCCCCCC(=O)O[C@H](CO)COP(=O)([O-])OC[C@@H](O)CO
- ATP (MNXM3; chebi:30616), C10H12N5O13P3, charge -4, SMILES NC1=NC=NC2=C1N=CN2[C@@H]1O[C@H](COP(=O)([O-])OP(=O)([O-])OP(=O)([O-])[O-])[C@@H](O)[C@H]1O
- diphosphate (MNXM11; chebi:33019), HO7P2, charge -3, SMILES [H]OP(=O)([O-])OP(=O)([O-])[O-]
- AMP (MNXM728294; chebi:456215), C10H12N5O7P, charge -2, SMILES NC1=NC=NC2=C1N=CN2[C@@H]1O[C@H](COP(=O)([O-])[O-])[C@@H](O)[C@H]1O
- dipalmitoyl phosphatidylglycerol (MNXM734041; chebi:60724), C38H75O10P, charge 0, SMILES CCCCCCCCCCCCCCCC(=O)OCC(COP(=O)(O)OCC(O)CO)OC(=O)CCCCCCCCCCCCCCC

The same reaction in each source database:
- BiGG 2AGPGAT160 (2-acyl-glycerophospho-glycerol acyltransferase (n-C16:0)): AMP C10H12N5O7P + Phosphatidylglycerol (dihexadecanoyl, n-C16:0) + Diphosphate = 2-Acyl-sn-glycero-3-phosphoglycerol (n-C16:0) + ATP C10H12N5O13P3 + Hexadecanoate (n-C16:0)
